Candidate Homo sapiens genes, from OCR of the figure and alias matching: ALOX5AP, RASA1, ENG, CALR

Caption: The first and common step in all mechanisms is the 5′ to 3′ degradation of the DSB ends, to generate to invasive 3′ ssDNA tails (arrowhead). In the DSBR pathway, after priming DNA synthesis (dashed lines), second end capture allows formation of a double Holliday junction, whose resolution can lead to either crossover or non-crossover products. In the SDSA pathway, the 3′ end is displaced, it pairs with the other 3′ single stranded tail and DNA synthesis completes repair. The SSA pathway is restricted to DSBs that occur between direct repeats. Extensive resection of the ends reveals the complementary sequences, which can then anneal resulting in the deletion of one of the repeats and the intervening sequences.
Paper: DNA end resection: many nucleases make light work. Eleni P. Mimitou, et al. DNA Repair (Amst). ;8(9):983-995. PMC2760233, F1
Pathway figure: DNA end resection: many nucleases make light work
